One subsystem of iECS88_1305, a genome-scale metabolic model of Escherichia coli S88: 271 reactions and 6 genes (part 1 of 2).

1. (R)-Propane-1,2-diol transport via diffusion (extracellular to periplasm)
   (R)-Propane-1,2-diol [extracellular space] <=> (R)-Propane-1,2-diol [periplasm]
   Genes: phoE [ECS88_0276] or ompF [ECS88_0957] or ompN [ECS88_1492] or ompC [ECS88_2364]

2. (S)-Propane-1,2-diol transport via diffusion (extracellular to periplasm)
   (S)-Propane-1,2-diol [extracellular space] <=> (S)-Propane-1,2-diol [periplasm]
   Genes: phoE [ECS88_0276] or ompF [ECS88_0957] or ompN [ECS88_1492] or ompC [ECS88_2364]

3. 23cAMP transport via diffusion (extracellular to periplasm)
   2',3'-Cyclic AMP [extracellular space] <=> 2',3'-Cyclic AMP [periplasm]
   Genes: phoE [ECS88_0276] or ompF [ECS88_0957] or ompN [ECS88_1492] or ompC [ECS88_2364]

4. 23cCMP transport via diffusion (extracellular to periplasm)
   2',3'-Cyclic CMP [extracellular space] <=> 2',3'-Cyclic CMP [periplasm]
   Genes: phoE [ECS88_0276] or ompF [ECS88_0957] or ompN [ECS88_1492] or ompC [ECS88_2364]

5. 23cGMP transport via diffusion (extracellular to periplasm)
   2',3'-Cyclic GMP [extracellular space] <=> 2',3'-Cyclic GMP [periplasm]
   Genes: phoE [ECS88_0276] or ompF [ECS88_0957] or ompN [ECS88_1492] or ompC [ECS88_2364]

6. 23cUMP transport via diffusion (extracellular to periplasm)
   2',3'-Cyclic UMP [extracellular space] <=> 2',3'-Cyclic UMP [periplasm]
   Genes: phoE [ECS88_0276] or ompF [ECS88_0957] or ompN [ECS88_1492] or ompC [ECS88_2364]

7. 2,3-diaminopropionate transport via diffusion
   2,3-diaminopropionate [extracellular space] <=> 2,3-diaminopropionate [periplasm]
   Genes: phoE [ECS88_0276] or ompF [ECS88_0957] or ompN [ECS88_1492] or ompC [ECS88_2364]

8. Meso-2,6-Diaminoheptanedioate transport via diffusion (extracellular to periplasm)
   Meso-2,6-Diaminoheptanedioate [extracellular space] <=> Meso-2,6-Diaminoheptanedioate [periplasm]
   Genes: phoE [ECS88_0276] or ompF [ECS88_0957] or ompN [ECS88_1492] or ompC [ECS88_2364]

9. Dihydroxyphenylacetaldehyde transport via diffusion (extracellular to periplasm)
   3,4-Dihydroxyphenylacetaldehyde [extracellular space] <=> 3,4-Dihydroxyphenylacetaldehyde [periplasm]
   Genes: phoE [ECS88_0276] or ompF [ECS88_0957] or ompN [ECS88_1492] or ompC [ECS88_2364]

10. 3AMP transport via diffusion (extracellular to periplasm)
   3 AMP [extracellular space] <=> 3 AMP [periplasm]
   Genes: phoE [ECS88_0276] or ompF [ECS88_0957] or ompN [ECS88_1492] or ompC [ECS88_2364]

11. 3CMP transport via diffusion (extracellular to periplasm)
   3 CMP [extracellular space] <=> 3 CMP [periplasm]
   Genes: phoE [ECS88_0276] or ompF [ECS88_0957] or ompN [ECS88_1492] or ompC [ECS88_2364]

12. 3GMP transport via diffusion (extracellular to periplasm)
   Guanosine 3 phosphate [extracellular space] <=> Guanosine 3 phosphate [periplasm]
   Genes: ompF [ECS88_0957] or ompN [ECS88_1492] or ompC [ECS88_2364] or phoE [ECS88_0276]

13. LalaDgluMdap (tripeptide) transport via diffusion (extracellular to periplasm)
   L-alanine-D-glutamate-meso-2,6-diaminoheptanedioate [extracellular space] <=> L-alanine-D-glutamate-meso-2,6-diaminoheptanedioate [periplasm]
   Genes: phoE [ECS88_0276] or ompF [ECS88_0957] or ompN [ECS88_1492] or ompC [ECS88_2364]

14. 3UMP transport via diffusion (extracellular to periplasm)
   3 UMP [extracellular space] <=> 3 UMP [periplasm]
   Genes: phoE [ECS88_0276] or ompF [ECS88_0957] or ompN [ECS88_1492] or ompC [ECS88_2364]

15. 4-hydroxyphenylacetaldehyde transport via diffusion (extracellular to periplasm)
   4-Hydroxyphenylacetaldehyde [extracellular space] <=> 4-Hydroxyphenylacetaldehyde [periplasm]
   Genes: phoE [ECS88_0276] or ompF [ECS88_0957] or ompN [ECS88_1492] or ompC [ECS88_2364]

16. 3-hydroxypropionate transport via diffusion (extracellular to periplasm)
   3-Hydroxypropanoate [extracellular space] <=> 3-Hydroxypropanoate [periplasm]
   Genes: ompN [ECS88_1492] or ompF [ECS88_0957] or ompC [ECS88_2364] or phoE [ECS88_0276]

17. LalaDgluMdapDala (pentapeptide) transport via diffusion (extracellular to periplasm)
   L-alanine-D-glutamate-meso-2,6-diaminoheptanedioate-D-alanine [extracellular space] <=> L-alanine-D-glutamate-meso-2,6-diaminoheptanedioate-D-alanine [periplasm]
   Genes: phoE [ECS88_0276] or ompF [ECS88_0957] or ompN [ECS88_1492] or ompC [ECS88_2364]

18. 5-Dehydro-D-gluconate transport via diffusion (extracellular to periplasm)
   5-Dehydro-D-gluconate [extracellular space] <=> 5-Dehydro-D-gluconate [periplasm]
   Genes: phoE [ECS88_0276] or ompF [ECS88_0957] or ompC [ECS88_2364] or ompN [ECS88_1492]

19. 5-Methylthio-D-ribose transport via proton diffusion (extracellular to periplasm)
   5-Methylthio-D-ribose [extracellular space] <=> 5-Methylthio-D-ribose [periplasm]
   Genes: ompN [ECS88_1492] or ompF [ECS88_0957] or ompC [ECS88_2364] or phoE [ECS88_0276]

20. Acetoacetate transport via diffusion (extracellular to periplasm)
   Acetoacetate [extracellular space] <=> Acetoacetate [periplasm]
   Genes: phoE [ECS88_0276] or ompF [ECS88_0957] or ompN [ECS88_1492] or ompC [ECS88_2364]

21. Acetaldehyde transport via diffusion (extracellular to periplasm)
   Acetaldehyde [extracellular space] <=> Acetaldehyde [periplasm]
   Genes: phoE [ECS88_0276] or ompF [ECS88_0957] or ompN [ECS88_1492] or ompC [ECS88_2364]

22. 4-aminobutyrate transport via diffusion (extracellular to periplasm)
   4-Aminobutanoate [extracellular space] <=> 4-Aminobutanoate [periplasm]
   Genes: phoE [ECS88_0276] or ompF [ECS88_0957] or ompN [ECS88_1492] or ompC [ECS88_2364]

23. N-acetyl-D-galactosamine 1-phosphate transport via diffusion (extracellular to periplasm)
   N-Acetyl-D-galactosamine 1-phosphate [extracellular space] <=> N-Acetyl-D-galactosamine 1-phosphate [periplasm]
   Genes: phoE [ECS88_0276] or ompF [ECS88_0957] or ompN [ECS88_1492] or ompC [ECS88_2364]

24. N-acetyl-D-galactosamine transport via diffusion (extracellular to periplasm)
   N-Acetyl-D-galactosamine [extracellular space] <=> N-Acetyl-D-galactosamine [periplasm]
   Genes: phoE [ECS88_0276] or ompF [ECS88_0957] or ompN [ECS88_1492] or ompC [ECS88_2364]

25. N-acetyl-D-glucosamine 1-phosphate transport via diffusion (extracellular to periplasm)
   N-Acetyl-D-glucosamine 1-phosphate [extracellular space] <=> N-Acetyl-D-glucosamine 1-phosphate [periplasm]
   Genes: phoE [ECS88_0276] or ompF [ECS88_0957] or ompN [ECS88_1492] or ompC [ECS88_2364]

26. N-Acetyl-D-glucosamine transport via diffusion (extracellular to periplasm)
   N-Acetyl-D-glucosamine [extracellular space] <=> N-Acetyl-D-glucosamine [periplasm]
   Genes: phoE [ECS88_0276] or ompF [ECS88_0957] or ompN [ECS88_1492] or ompC [ECS88_2364]

27. O-Acetyl-L-serine transport via diffusion (extracellular to periplasm)
   O-Acetyl-L-serine [extracellular space] <=> O-Acetyl-L-serine [periplasm]
   Genes: ompN [ECS88_1492] or ompC [ECS88_2364] or phoE [ECS88_0276] or ompF [ECS88_0957]

28. N-acetyl-D-mannosamine transport via diffusion (extracellular to periplasm)
   N-Acetyl-D-mannosamine [extracellular space] <=> N-Acetyl-D-mannosamine [periplasm]
   Genes: phoE [ECS88_0276] or ompF [ECS88_0957] or ompN [ECS88_1492] or ompC [ECS88_2364]

29. N-acetylmuramate transport via diffusion (extracellular to periplasm)
   N-Acetylmuramate [extracellular space] => N-Acetylmuramate [periplasm]
   Genes: phoE [ECS88_0276] or ompF [ECS88_0957] or ompN [ECS88_1492] or ompC [ECS88_2364]

30. Acetate transport via diffusion (extracellular to periplasm)
   Acetate [extracellular space] <=> Acetate [periplasm]
   Genes: phoE [ECS88_0276] or ompF [ECS88_0957] or ompN [ECS88_1492] or ompC [ECS88_2364]

31. Adenine transport via diffusion (extracellular to periplasm)
   Adenine [extracellular space] <=> Adenine [periplasm]
   Genes: phoE [ECS88_0276] or ompF [ECS88_0957] or ompN [ECS88_1492] or ompC [ECS88_2364]

32. Agmatine transport via diffusion (extracellular to periplasm)
   Agmatine [extracellular space] <=> Agmatine [periplasm]
   Genes: phoE [ECS88_0276] or ompF [ECS88_0957] or ompN [ECS88_1492] or ompC [ECS88_2364]

33. Alpha-ketoglutarate transport via diffusion (extracellular to periplasm)
   2-Oxoglutarate [extracellular space] <=> 2-Oxoglutarate [periplasm]
   Genes: phoE [ECS88_0276] or ompF [ECS88_0957] or ompN [ECS88_1492] or ompC [ECS88_2364]

34. D-alanyl-D-alanine (DalaDala) transport via diffusion (extracellular to periplasm)
   D-Alanyl-D-alanine [extracellular space] <=> D-Alanyl-D-alanine [periplasm]
   Genes: phoE [ECS88_0276] or ompF [ECS88_0957] or ompN [ECS88_1492] or ompC [ECS88_2364]

35. AMP transport via diffusion (extracellular to periplasm)
   AMP [extracellular space] <=> AMP [periplasm]
   Genes: ompC [ECS88_2364] or ompF [ECS88_0957] or ompN [ECS88_1492] or phoE [ECS88_0276]

36. GlcNAc-anhMurNAc transport via diffusion (extracellular to periplasm)
   N-Acetyl-D-glucosamine(anhydrous)N-Acetylmuramic acid [extracellular space] <=> N-Acetyl-D-glucosamine(anhydrous)N-Acetylmuramic acid [periplasm]
   Genes: phoE [ECS88_0276] or ompF [ECS88_0957] or ompN [ECS88_1492] or ompC [ECS88_2364]

37. L-alanine transport via diffusion (extracellular to periplasm)
   L-Alanine [extracellular space] <=> L-Alanine [periplasm]
   Genes: phoE [ECS88_0276] or ompF [ECS88_0957] or ompN [ECS88_1492] or ompC [ECS88_2364]

38. Allantoin transport via diffusion (extracellular to periplasm)
   Allantoin [extracellular space] <=> Allantoin [periplasm]
   Genes: phoE [ECS88_0276] or ompF [ECS88_0957] or ompN [ECS88_1492] or ompC [ECS88_2364]

39. Allose transport via diffusion (extracellular to periplasm)
   D-Allose [extracellular space] <=> D-Allose [periplasm]
   Genes: phoE [ECS88_0276] or ompF [ECS88_0957] or ompN [ECS88_1492] or ompC [ECS88_2364]

40. L-arginine transport via diffusion (extracellular to periplasm)
   L-Arginine [extracellular space] <=> L-Arginine [periplasm]
   Genes: phoE [ECS88_0276] or ompF [ECS88_0957] or ompN [ECS88_1492] or ompC [ECS88_2364]

41. Butanesulfonate transport via diffusion (extracellular to periplasm)
   Butanesulfonate [extracellular space] <=> Butanesulfonate [periplasm]
   Genes: phoE [ECS88_0276] or ompF [ECS88_0957] or ompN [ECS88_1492] or ompC [ECS88_2364]

42. Arbutin transport via diffusion (extracellular to periplasm)
   Arbutin [extracellular space] => Arbutin [periplasm]
   Genes: ompC [ECS88_2364] or ompN [ECS88_1492] or phoE [ECS88_0276] or ompF [ECS88_0957]

43. L-arabinose transport via diffusion (extracellular to periplasm)
   L-Arabinose [extracellular space] <=> L-Arabinose [periplasm]
   Genes: phoE [ECS88_0276] or ompF [ECS88_0957] or ompN [ECS88_1492] or ompC [ECS88_2364]

44. L-ascorbate transport via diffusion (extracellular to periplasm)
   L-Ascorbate [extracellular space] <=> L-Ascorbate [periplasm]
   Genes: phoE [ECS88_0276] or ompF [ECS88_0957] or ompN [ECS88_1492] or ompC [ECS88_2364]

45. L-asparagine transport via diffusion (extracellular to periplasm)
   L-Asparagine [extracellular space] <=> L-Asparagine [periplasm]
   Genes: phoE [ECS88_0276] or ompF [ECS88_0957] or ompN [ECS88_1492] or ompC [ECS88_2364]

46. Arsenite transport via diffusion (extracellular to periplasm)
   Arsenite [extracellular space] <=> Arsenite [periplasm]
   Genes: phoE [ECS88_0276] or ompF [ECS88_0957] or ompN [ECS88_1492] or ompC [ECS88_2364]

47. Butyrate transport via diffusion (extracellular to periplasm)
   Butyrate (n-C4:0) [extracellular space] <=> Butyrate (n-C4:0) [periplasm]
   Genes: phoE [ECS88_0276] or ompF [ECS88_0957] or ompN [ECS88_1492] or ompC [ECS88_2364]

48. Citrate transport via diffusion (extracellular to periplasm)
   Citrate [extracellular space] <=> Citrate [periplasm]
   Genes: phoE [ECS88_0276] or ompF [ECS88_0957] or ompN [ECS88_1492] or ompC [ECS88_2364]

49. L-aspartate transport via diffusion (extracellular to periplasm)
   L-Aspartate [extracellular space] <=> L-Aspartate [periplasm]
   Genes: phoE [ECS88_0276] or ompF [ECS88_0957] or ompN [ECS88_1492] or ompC [ECS88_2364]

50. Calcium (Ca+2) transport via diffusion (extracellular to periplasm), EC 3.6.3.8
   Calcium [extracellular space] <=> Calcium [periplasm]
   Genes: phoE [ECS88_0276] or ompF [ECS88_0957] or ompN [ECS88_1492] or ompC [ECS88_2364]

51. Beta-alanine transport via diffusion (extracellular to periplasm)
   Beta-Alanine [extracellular space] <=> Beta-Alanine [periplasm]
   Genes: phoE [ECS88_0276] or ompF [ECS88_0957] or ompN [ECS88_1492] or ompC [ECS88_2364]

52. Chloride (Cl-1) transport via diffusion (extracellular to periplasm)
   Chloride [extracellular space] <=> Chloride [periplasm]
   Genes: phoE [ECS88_0276] or ompF [ECS88_0957] or ompN [ECS88_1492] or ompC [ECS88_2364]

53. CMP transport via diffusion (extracellular to periplasm)
   CMP [extracellular space] <=> CMP [periplasm]
   Genes: phoE [ECS88_0276] or ompF [ECS88_0957] or ompN [ECS88_1492] or ompC [ECS88_2364]

54. Chloramphenicol transport via diffusion (extracellular to periplasm)
   Chloramphenicol [extracellular space] <=> Chloramphenicol [periplasm]
   Genes: ompN [ECS88_1492] or ompC [ECS88_2364] or ompF [ECS88_0957] or phoE [ECS88_0276]

55. CO2 transport via diffusion (extracellular to periplasm)
   CO2 [extracellular space] <=> CO2 [periplasm]
   Genes: phoE [ECS88_0276] or ompF [ECS88_0957] or ompN [ECS88_1492] or ompC [ECS88_2364]

56. Cobalt (Co+2) transport via diffusion (extracellular to periplasm)
   Co2+ [extracellular space] <=> Co2+ [periplasm]
   Genes: phoE [ECS88_0276] or ompF [ECS88_0957] or ompN [ECS88_1492] or ompC [ECS88_2364]

57. Biotin transport via diffusion (extracellular to periplasm)
   Biotin [extracellular space] <=> Biotin [periplasm]
   Genes: ompC [ECS88_2364] or ompN [ECS88_1492] or phoE [ECS88_0276] or ompF [ECS88_0957]

58. L-carnitine transport via diffusion (extracellular to periplasm)
   L-Carnitine [extracellular space] <=> L-Carnitine [periplasm]
   Genes: phoE [ECS88_0276] or ompF [ECS88_0957] or ompN [ECS88_1492] or ompC [ECS88_2364]

59. Cytosine transport via diffusion (extracellular to periplasm)
   Cytosine [extracellular space] <=> Cytosine [periplasm]
   Genes: phoE [ECS88_0276] or ompF [ECS88_0957] or ompN [ECS88_1492] or ompC [ECS88_2364]

60. D-carnitine transport via diffusion (extracellular to periplasm)
   D-Carnitine [extracellular space] <=> D-Carnitine [periplasm]
   Genes: ompN [ECS88_1492] or ompC [ECS88_2364] or ompF [ECS88_0957] or phoE [ECS88_0276]

61. Copper (Cu+2) transport via diffusion (extracellular to periplasm)
   Copper [extracellular space] <=> Copper [periplasm]
   Genes: ompC [ECS88_2364] or phoE [ECS88_0276] or ompF [ECS88_0957] or ompN [ECS88_1492]

62. Copper (Cu+1) transport via diffusion (extracellular to periplasm)
   Cu+ [extracellular space] <=> Cu+ [periplasm]
   Genes: phoE [ECS88_0276] or ompF [ECS88_0957] or ompN [ECS88_1492] or ompC [ECS88_2364]

63. Cyanide transport via diffusion (extracellular to periplasm)
   Hydrogen cyanide [extracellular space] <=> Hydrogen cyanide [periplasm]
   Genes: phoE [ECS88_0276] or ompF [ECS88_0957] or ompN [ECS88_1492] or ompC [ECS88_2364]

64. Cyanate transport via diffusion (extracellular to periplasm)
   Cyanate [extracellular space] <=> Cyanate [periplasm]
   Genes: phoE [ECS88_0276] or ompF [ECS88_0957] or ompN [ECS88_1492] or ompC [ECS88_2364]

65. D-Alanine transport via diffusion (extracellular to periplasm)
   D-Alanine [extracellular space] <=> D-Alanine [periplasm]
   Genes: phoE [ECS88_0276] or ompF [ECS88_0957] or ompN [ECS88_1492] or ompC [ECS88_2364]

66. DAMP transport via diffusion (extracellular to periplasm)
   DAMP [extracellular space] <=> DAMP [periplasm]
   Genes: phoE [ECS88_0276] or ompF [ECS88_0957] or ompN [ECS88_1492] or ompC [ECS88_2364]

67. D-cysteine transport via diffusion (extracellular to periplasm)
   D-Cysteine [extracellular space] <=> D-Cysteine [periplasm]
   Genes: phoE [ECS88_0276] or ompF [ECS88_0957] or ompN [ECS88_1492] or ompC [ECS88_2364]

68. 1,5-Diaminopentane transport via diffusion (extracellular to periplasm)
   1,5-Diaminopentane [extracellular space] <=> 1,5-Diaminopentane [periplasm]
   Genes: phoE [ECS88_0276] or ompF [ECS88_0957] or ompN [ECS88_1492] or ompC [ECS88_2364]

69. L-cysteine transport via diffusion (extracellular to periplasm)
   L-Cysteine [extracellular space] <=> L-Cysteine [periplasm]
   Genes: phoE [ECS88_0276] or ompF [ECS88_0957] or ompN [ECS88_1492] or ompC [ECS88_2364]

70. Cytidine transport via diffusion (extracellular to periplasm)
   Cytidine [extracellular space] <=> Cytidine [periplasm]
   Genes: phoE [ECS88_0276] or ompF [ECS88_0957] or ompN [ECS88_1492] or ompC [ECS88_2364]

71. Decanoate transport via diffusion (extracellular to periplasm)
   Decanoate (n-C10:0) [extracellular space] <=> Decanoate (n-C10:0) [periplasm]
   Genes: phoE [ECS88_0276] or ompF [ECS88_0957] or ompN [ECS88_1492] or ompC [ECS88_2364]

72. DCMP transport via diffusion (extracellular to periplasm)
   DCMP [extracellular space] <=> DCMP [periplasm]
   Genes: phoE [ECS88_0276] or ompF [ECS88_0957] or ompN [ECS88_1492] or ompC [ECS88_2364]

73. D-lactate transport via diffusion (extracellular to periplasm)
   D-Lactate [extracellular space] <=> D-Lactate [periplasm]
   Genes: phoE [ECS88_0276] or ompF [ECS88_0957] or ompN [ECS88_1492] or ompC [ECS88_2364]

74. 2-dehydro-3-deoxy-D-gluconate transport via diffusion (extracellular to periplasm)
   2-Dehydro-3-deoxy-D-gluconate [extracellular space] <=> 2-Dehydro-3-deoxy-D-gluconate [periplasm]
   Genes: ompF [ECS88_0957] or ompN [ECS88_1492] or ompC [ECS88_2364] or phoE [ECS88_0276]

75. Cadmium (Cd+2) transport via diffusion (extracellular to periplasm)
   Cadmium [extracellular space] <=> Cadmium [periplasm]
   Genes: phoE [ECS88_0276] or ompF [ECS88_0957] or ompN [ECS88_1492] or ompC [ECS88_2364]

76. DGMP transport via diffusion (extracellular to periplasm)
   DGMP [extracellular space] <=> DGMP [periplasm]
   Genes: phoE [ECS88_0276] or ompF [ECS88_0957] or ompN [ECS88_1492] or ompC [ECS88_2364]

77. Deoxyguanosine transport via diffusion (extracellular to periplasm)
   Deoxyguanosine [extracellular space] <=> Deoxyguanosine [periplasm]
   Genes: phoE [ECS88_0276] or ompF [ECS88_0957] or ompN [ECS88_1492] or ompC [ECS88_2364]

78. Dihydroxyacetone transport via diffusion (extracellular to periplasm)
   Dihydroxyacetone [extracellular space] <=> Dihydroxyacetone [periplasm]
   Genes: phoE [ECS88_0276] or ompF [ECS88_0957] or ompN [ECS88_1492] or ompC [ECS88_2364]

79. DIMP transport via diffusion (extracellular to periplasm)
   DIMP C10H12N4O7P [extracellular space] <=> DIMP C10H12N4O7P [periplasm]
   Genes: phoE [ECS88_0276] or ompF [ECS88_0957] or ompN [ECS88_1492] or ompC [ECS88_2364]

80. Deoxyinosine transport via diffusion (extracellular to periplasm)
   Deoxyinosine [extracellular space] <=> Deoxyinosine [periplasm]
   Genes: phoE [ECS88_0276] or ompF [ECS88_0957] or ompN [ECS88_1492] or ompC [ECS88_2364]

81. Dimethyl sulfoxide transport via diffusion (extracellular to periplasm)
   Dimethyl sulfoxide [extracellular space] <=> Dimethyl sulfoxide [periplasm]
   Genes: phoE [ECS88_0276] or ompF [ECS88_0957] or ompN [ECS88_1492] or ompC [ECS88_2364]

82. Dimethyl sulfide transport via diffusion (extracellular to periplasm)
   Dimethyl sulfide [extracellular space] <=> Dimethyl sulfide [periplasm]
   Genes: phoE [ECS88_0276] or ompF [ECS88_0957] or ompN [ECS88_1492] or ompC [ECS88_2364]

83. Dopamine transport via diffusion (extracellular to periplasm)
   Dopamine [extracellular space] <=> Dopamine [periplasm]
   Genes: phoE [ECS88_0276] or ompF [ECS88_0957] or ompN [ECS88_1492] or ompC [ECS88_2364]

84. Doxorubicin transport via diffusion (extracellular to periplasm)
   Doxorubicin [extracellular space] <=> Doxorubicin [periplasm]
   Genes: ompN [ECS88_1492] or ompC [ECS88_2364] or ompF [ECS88_0957] or phoE [ECS88_0276]

85. D-serine transport via diffusion (extracellular to periplasm)
   D-Serine [extracellular space] <=> D-Serine [periplasm]
   Genes: phoE [ECS88_0276] or ompF [ECS88_0957] or ompN [ECS88_1492] or ompC [ECS88_2364]

86. DTMP transport via diffusion (extracellular to periplasm)
   DTMP [extracellular space] <=> DTMP [periplasm]
   Genes: phoE [ECS88_0276] or ompF [ECS88_0957] or ompN [ECS88_1492] or ompC [ECS88_2364]

87. DUMP transport via diffusion (extracellular to periplasm)
   DUMP [extracellular space] <=> DUMP [periplasm]
   Genes: phoE [ECS88_0276] or ompF [ECS88_0957] or ompN [ECS88_1492] or ompC [ECS88_2364]

88. Ethanolamine transport via diffusion (extracellular)
   Ethanolamine [extracellular space] <=> Ethanolamine [periplasm]
   Genes: phoE [ECS88_0276] or ompF [ECS88_0957] or ompN [ECS88_1492] or ompC [ECS88_2364]

89. Ethanesulfonate transport via diffusion (extracellular to periplasm)
   Ethanesulfonate [extracellular space] <=> Ethanesulfonate [periplasm]
   Genes: phoE [ECS88_0276] or ompF [ECS88_0957] or ompN [ECS88_1492] or ompC [ECS88_2364]

90. Ethanol transport via diffusion (extracellular to periplasm)
   Ethanol [extracellular space] <=> Ethanol [periplasm]
   Genes: phoE [ECS88_0276] or ompF [ECS88_0957] or ompN [ECS88_1492] or ompC [ECS88_2364]

91. Fructose 6-phosphate transport via diffusion (extracellular to periplasm)
   D-Fructose 6-phosphate [extracellular space] <=> D-Fructose 6-phosphate [periplasm]
   Genes: phoE [ECS88_0276] or ompF [ECS88_0957] or ompN [ECS88_1492] or ompC [ECS88_2364]

92. L-Cysteinylglycine transport via diffusion (extracellular to periplasm)
   Cys Gly [extracellular space] <=> Cys Gly [periplasm]
   Genes: phoE [ECS88_0276] or ompF [ECS88_0957] or ompN [ECS88_1492] or ompC [ECS88_2364]

93. Choline transport via diffusion (extracellular to periplasm)
   Choline [extracellular space] <=> Choline [periplasm]
   Genes: phoE [ECS88_0276] or ompF [ECS88_0957] or ompN [ECS88_1492] or ompC [ECS88_2364]

94. Iron (II) transport via diffusion (extracellular to periplasm)
   Fe2+ [extracellular space] <=> Fe2+ [periplasm]
   Genes: phoE [ECS88_0276] or ompF [ECS88_0957] or ompN [ECS88_1492] or ompC [ECS88_2364]

95. Formaldehyde transport via diffusion (extracellular to periplasm)
   Formaldehyde [extracellular space] <=> Formaldehyde [periplasm]
   Genes: phoE [ECS88_0276] or ompF [ECS88_0957] or ompN [ECS88_1492] or ompC [ECS88_2364]

96. Chitobiose transport via diffusion (extracellular to periplasm)
   N,N'-diacetylchitobiose [extracellular space] <=> N,N'-diacetylchitobiose [periplasm]
   Genes: ompC [ECS88_2364] or ompF [ECS88_0957] or ompN [ECS88_1492] or phoE [ECS88_0276]

97. Iron (III) transport via diffusion (extracellular to periplasm)
   Iron (Fe3+) [extracellular space] <=> Iron (Fe3+) [periplasm]
   Genes: phoE [ECS88_0276] or ompF [ECS88_0957] or ompN [ECS88_1492] or ompC [ECS88_2364]

98. Formate transport via diffusion (extracellular to periplasm)
   Formate [extracellular space] <=> Formate [periplasm]
   Genes: phoE [ECS88_0276] or ompF [ECS88_0957] or ompN [ECS88_1492] or ompC [ECS88_2364]

99. Glycero-3-phosphoethanolamine transport via diffusion (extracellular to periplasm)
   Sn-Glycero-3-phosphoethanolamine [extracellular space] <=> Sn-Glycero-3-phosphoethanolamine [periplasm]
   Genes: ompF [ECS88_0957] or ompN [ECS88_1492] or ompC [ECS88_2364] or phoE [ECS88_0276]

100. Fructoselysine transporter via diffusion (extracellular)
   Fructoselysine [extracellular space] <=> Fructoselysine [periplasm]
   Genes: phoE [ECS88_0276] or ompF [ECS88_0957] or ompN [ECS88_1492] or ompC [ECS88_2364]

101. D-fructuronate transport via diffusion (extracellular)
   D-Fructuronate [extracellular space] <=> D-Fructuronate [periplasm]
   Genes: phoE [ECS88_0276] or ompF [ECS88_0957] or ompN [ECS88_1492] or ompC [ECS88_2364]

102. Glycerophoglycerol transport via diffusion (extracellular to periplasm)
   Glycerophosphoglycerol [extracellular space] <=> Glycerophosphoglycerol [periplasm]
   Genes: phoE [ECS88_0276] or ompF [ECS88_0957] or ompN [ECS88_1492] or ompC [ECS88_2364]

103. D-fructose transport via diffusion (extracellular to periplasm)
   D-Fructose [extracellular space] <=> D-Fructose [periplasm]
   Genes: phoE [ECS88_0276] or ompF [ECS88_0957] or ompN [ECS88_1492] or ompC [ECS88_2364]

104. L-fucose transport via diffusion (extracellular to periplasm)
   L-Fucose [extracellular space] <=> L-Fucose [periplasm]
   Genes: phoE [ECS88_0276] or ompF [ECS88_0957] or ompN [ECS88_1492] or ompC [ECS88_2364]

105. Glycero-3-phospho-1-inositol transport via diffusion (extracellular to periplasm)
   Sn-Glycero-3-phospho-1-inositol [extracellular space] <=> Sn-Glycero-3-phospho-1-inositol [periplasm]
   Genes: phoE [ECS88_0276] or ompF [ECS88_0957] or ompN [ECS88_1492] or ompC [ECS88_2364]

106. Fumarate transport via diffusion (extracellular to periplasm)
   Fumarate [extracellular space] <=> Fumarate [periplasm]
   Genes: phoE [ECS88_0276] or ompF [ECS88_0957] or ompN [ECS88_1492] or ompC [ECS88_2364]

107. Fusidic acid transport via diffusion (extracellular to periplasm)
   Fusidic acid [extracellular space] <=> Fusidic acid [periplasm]
   Genes: ompN [ECS88_1492] or ompC [ECS88_2364] or ompF [ECS88_0957] or phoE [ECS88_0276]

108. GDP transport via diffusion (extracellular to periplasm)
   GDP [extracellular space] <=> GDP [periplasm]
   Genes: ompN [ECS88_1492] or ompC [ECS88_2364] or ompF [ECS88_0957] or phoE [ECS88_0276]

109. D-glucose 1-phosphate transport via diffusion
   D-Glucose 1-phosphate [extracellular space] <=> D-Glucose 1-phosphate [periplasm]
   Genes: phoE [ECS88_0276] or ompF [ECS88_0957] or ompN [ECS88_1492] or ompC [ECS88_2364]

110. Glycerophosphserine transport via diffusion (extracellular to periplasm)
   Glycerophosphoserine [extracellular space] <=> Glycerophosphoserine [periplasm]
   Genes: phoE [ECS88_0276] or ompF [ECS88_0957] or ompN [ECS88_1492] or ompC [ECS88_2364]

111. D-gluconate transport via diffusion (extracellular to periplasm)
   D-Gluconate [extracellular space] <=> D-Gluconate [periplasm]
   Genes: phoE [ECS88_0276] or ompF [ECS88_0957] or ompN [ECS88_1492] or ompC [ECS88_2364]

112. Glycero-3-phosphocholine transport via diffusion (extracellular to periplasm)
   Sn-Glycero-3-phosphocholine [extracellular space] <=> Sn-Glycero-3-phosphocholine [periplasm]
   Genes: phoE [ECS88_0276] or ompF [ECS88_0957] or ompN [ECS88_1492] or ompC [ECS88_2364]

113. D-glucarate transport via diffusion (extracellular to periplasm)
   D-Glucarate [extracellular space] <=> D-Glucarate [periplasm]
   Genes: phoE [ECS88_0276] or ompF [ECS88_0957] or ompN [ECS88_1492] or ompC [ECS88_2364]

114. D-glucuronate 1-phosphate transport via diffusion (extracellular to periplasm)
   D-Glucuronate 1-phosphate [extracellular space] <=> D-Glucuronate 1-phosphate [periplasm]
   Genes: phoE [ECS88_0276] or ompF [ECS88_0957] or ompN [ECS88_1492] or ompC [ECS88_2364]

115. D-glucuronat transport via diffusion (extracellular to periplasm)
   D-Glucuronate [extracellular space] <=> D-Glucuronate [periplasm]
   Genes: phoE [ECS88_0276] or ompF [ECS88_0957] or ompN [ECS88_1492] or ompC [ECS88_2364]

116. Glyceraldehyde transport via diffusion (extracellular to periplasm)
   D-Glyceraldehyde [extracellular space] <=> D-Glyceraldehyde [periplasm]
   Genes: phoE [ECS88_0276] or ompF [ECS88_0957] or ompN [ECS88_1492] or ompC [ECS88_2364]

117. Glucose transport via diffusion (extracellular to periplasm)
   D-Glucose [extracellular space] <=> D-Glucose [periplasm]
   Genes: phoE [ECS88_0276] or ompF [ECS88_0957] or ompN [ECS88_1492] or ompC [ECS88_2364]

118. Glycine betaine transport via diffusion (extracellular to periplasm)
   Glycine betaine [extracellular space] <=> Glycine betaine [periplasm]
   Genes: phoE [ECS88_0276] or ompF [ECS88_0957] or ompN [ECS88_1492] or ompC [ECS88_2364]

119. Glycerol-2-phosphate transport via diffusion (extracellular to periplasm)
   Glycerol 2-phosphate [extracellular space] <=> Glycerol 2-phosphate [periplasm]
   Genes: ompC [ECS88_2364] or phoE [ECS88_0276] or ompF [ECS88_0957] or ompN [ECS88_1492]

120. L-glutamine transport via diffusion (extracellular to periplasm)
   L-Glutamine [extracellular space] <=> L-Glutamine [periplasm]
   Genes: phoE [ECS88_0276] or ompF [ECS88_0957] or ompN [ECS88_1492] or ompC [ECS88_2364]

121. Glycerol-3-phosphate transport via diffusion (extracellular to periplasm)
   Glycerol 3-phosphate [extracellular space] <=> Glycerol 3-phosphate [periplasm]
   Genes: phoE [ECS88_0276] or ompF [ECS88_0957] or ompN [ECS88_1492] or ompC [ECS88_2364]

122. D-glycerate transport via diffusion (extracellular to periplasm)
   (R)-Glycerate [extracellular space] <=> (R)-Glycerate [periplasm]
   Genes: phoE [ECS88_0276] or ompF [ECS88_0957] or ompN [ECS88_1492] or ompC [ECS88_2364]

123. Glucose 6-phosphate transport via diffusion (extracellular to periplasm)
   D-Glucose 6-phosphate [extracellular space] <=> D-Glucose 6-phosphate [periplasm]
   Genes: phoE [ECS88_0276] or ompF [ECS88_0957] or ompN [ECS88_1492] or ompC [ECS88_2364]

124. D-galactose 1-phosphate transport via diffusion (extracellular to periplasm)
   Alpha-D-Galactose 1-phosphate [extracellular space] <=> Alpha-D-Galactose 1-phosphate [periplasm]
   Genes: phoE [ECS88_0276] or ompF [ECS88_0957] or ompN [ECS88_1492] or ompC [ECS88_2364]

125. L-glutamate transport via diffusion (extracellular to periplasm)
   L-Glutamate [extracellular space] <=> L-Glutamate [periplasm]
   Genes: phoE [ECS88_0276] or ompF [ECS88_0957] or ompN [ECS88_1492] or ompC [ECS88_2364]

126. Glycolate transport via diffusion (extracellular to periplasm)
   Glycolate [extracellular space] <=> Glycolate [periplasm]
   Genes: phoE [ECS88_0276] or ompF [ECS88_0957] or ompN [ECS88_1492] or ompC [ECS88_2364]

127. Glycerol transport via diffusion (extracellular to periplasm)
   Glycerol [extracellular space] <=> Glycerol [periplasm]
   Genes: phoE [ECS88_0276] or ompF [ECS88_0957] or ompN [ECS88_1492] or ompC [ECS88_2364]

128. Beta D-galactose transport via diffusion (extracellular to periplasm)
   Beta D-Galactose [extracellular space] <=> Beta D-Galactose [periplasm]
   Genes: phoE [ECS88_0276] or ompF [ECS88_0957] or ompN [ECS88_1492] or ompC [ECS88_2364]

129. Guanosine transport via diffusion (extracellular to periplasm)
   Guanosine [extracellular space] <=> Guanosine [periplasm]
   Genes: phoE [ECS88_0276] or ompF [ECS88_0957] or ompN [ECS88_1492] or ompC [ECS88_2364]

130. Glycine transport via diffusion (extracellular to periplasm)
   Glycine [extracellular space] <=> Glycine [periplasm]
   Genes: phoE [ECS88_0276] or ompF [ECS88_0957] or ompN [ECS88_1492] or ompC [ECS88_2364]

131. Glutathione (ox) transport via diffusion (extracellular to periplasm)
   Oxidized glutathione [extracellular space] <=> Oxidized glutathione [periplasm]
   Genes: phoE [ECS88_0276] or ompF [ECS88_0957] or ompN [ECS88_1492] or ompC [ECS88_2364]

132. GMP transport via diffusion (extracellular to periplasm)
   GMP [extracellular space] <=> GMP [periplasm]
   Genes: ompN [ECS88_1492] or ompC [ECS88_2364] or phoE [ECS88_0276] or ompF [ECS88_0957]

133. Glutathione transport via diffusion (extracellular to periplasm)
   Reduced glutathione [extracellular space] <=> Reduced glutathione [periplasm]
   Genes: phoE [ECS88_0276] or ompF [ECS88_0957] or ompN [ECS88_1492] or ompC [ECS88_2364]

134. L-galactonate transport via diffusion (extracellular to periplasm)
   L-Galactonate [extracellular space] <=> L-Galactonate [periplasm]
   Genes: ompC [ECS88_2364] or ompN [ECS88_1492] or ompF [ECS88_0957] or phoE [ECS88_0276]

Subsystem: Transport, Outer Membrane Porin